MNXR96378: Fatty acid biosynthesis (n-C12:0)

Reaction: 4 CO2 + 10 NADP(+) + Dodecanoyl-[acyl-carrier protein] + 4 acyl carrier protein + 5 H2O = acetoacetyl-[acp] + 4 carboxyacetyl-[acyl-carrier protein] + 10 NADPH
Not balanced or not checked.
Compounds:
- CO2 (MNXM13; chebi:16526), CO2, charge 0, SMILES O=C=O
- NADP(+) (MNXM5; chebi:58349), C21H25N7O17P3, charge -3, SMILES NC(=O)C1=CC=C[N+]([C@@H]2O[C@H](COP(=O)([O-])OP(=O)([O-])OC[C@H]3O[C@@H](N4C=NC5=C4N=CN=C5N)[C@H](OP(=O)([O-])[O-])[C@@H]3O)[C@@H](O)[C@H]2O)=C1
- Dodecanoyl-[acyl-carrier protein] (MNXM726234; keggC:C05223), C12H23OS*, charge 0, SMILES [*]SC(=O)CCCCCCCCCCC
- acyl carrier protein (named as in the source reaction)
- H2O (WATER; mnx:WATER), H2O, charge 0, SMILES [H]O[H]
- acetoacetyl-[acp] (MNXM727386; chebi:2393), C4H5O2S*, charge 0, SMILES [*]SC(=O)CC(C)=O
- carboxyacetyl-[acyl-carrier protein] (MNXM731937; chebi:17330), C3H3O3S*, charge 0, SMILES [*]SC(=O)CC(=O)O
- NADPH (MNXM738702; chebi:57783), C21H26N7O17P3, charge -4, SMILES NC(=O)C1=CN([C@@H]2O[C@H](COP(=O)([O-])OP(=O)([O-])OC[C@H]3O[C@@H](N4C=NC5=C4N=CN=C5N)[C@H](OP(=O)([O-])[O-])[C@@H]3O)[C@@H](O)[C@H]2O)C=CC1

The same reaction in each source database:
- BiGG C120SN (Fatty acid biosynthesis (n-C12:0)): 4 Acyl carrier protein + 4 CO2 CO2 + Dodecanoyl-ACP (n-C12:0ACP) + 5 H2O H2O + 10 Nicotinamide adenine dinucleotide phosphate = Acetoacetyl-ACP + 14 H+ + 4 Malonyl-[acyl-carrier protein] + 10 Nicotinamide adenine dinucleotide phosphate - reduced
